hsa-miR-491-3p
Homo sapiens, DIANA-TarBase

Experimentally supported targets (41):
CEP95, RHOB, IKZF5, HNRNPA2B1, SAMD8, PURB, SEPSECS, GBP3, TLK1, PNRC2, NLK, RCAN1, SAMD4B, ZNF493, KPNA4, NAP1L5, RFX6, CCT5, RNF19A, EFR3A, RIF1, LSAMP, GIMAP4, MEF2A, EBAG9,
CBLL1, ZNF107, ZNF180, PCBP1, LAMP1, CUL3, GCC1, CEP55, MFN1, ZNF714, ASH1L, UBTD2, ARL5B, ZFP36L1, BIRC2, CBLB
